Reactions and enzymes of one metabolic pathway
1. propane + NADH + H+ + O2 = propan-2-ol + NAD+ + H2O
   enzyme: propane 2-monooxygenase (EC 1.14.13.227)
   note: natural substrates
   ids: MetaCyc RXN-17568; BRENDA BR51742
2. propan-2-ol + NAD+ = acetone + NADH
   enzyme:  (EC 1.1.1); alcohol dehydrogenase (EC 1.1.1.1) [Homo sapiens ADH1A, ADH1B, ADH1C, ADH6, ADH7, ADH5; Mus musculus Adh1, Adh7, Adh5; Saccharomyces cerevisiae S288C ADH1, ADH2, ADH3, ADH4, ADH5, SFA1; Escherichia coli K-12 yiaY, adhE, adhP, eutG, frmA; Arabidopsis thaliana ADH1, At1g22430, At1g22440, At1g32780, At1g64710, At4g22110, At5g24760, At5g42250, ADH2]; carbonyl reductase (NADPH) (EC 1.1.1.184) [Homo sapiens CBR1, CBR3, DHRS4; Mus musculus Cbr1, Cbr2, Cbr3, Dhrs4]; alcohol dehydrogenase (NADP+) (EC 1.1.1.2) [Homo sapiens AKR1A1, AKR7A3; Mus musculus Akr1a1; Saccharomyces cerevisiae S288C ADH6, ADH7, YPR1; Escherichia coli K-12 ahr, dkgA, dkgB, gpr, yahK, yeaE, yqhD]; methanol dehydrogenase (EC 1.1.1.244); cyclohexanol dehydrogenase (EC 1.1.1.245); 2-(R)-hydroxypropyl-CoM dehydrogenase (EC 1.1.1.268); 2-(S)-hydroxypropyl-CoM dehydrogenase (EC 1.1.1.269); 3-hydroxyacyl-CoA dehydrogenase (EC 1.1.1.35) [Homo sapiens EHHADH, HSD17B10, HADH; Mus musculus Ehhadh, Hsd17b10, Hadh; Escherichia coli K-12 fadB, fadJ; Arabidopsis thaliana AIM1, MFP2; Bacillus subtilis subsp. subtilis str. 168 fadN]; (R,R)-butanediol dehydrogenase (EC 1.1.1.4) [Homo sapiens SORD; Saccharomyces cerevisiae S288C BDH1; Bacillus subtilis subsp. subtilis str. 168 bdhA]; galactitol 2-dehydrogenase (L-tagatose-forming) (EC 1.1.1.406); glycerol dehydrogenase (EC 1.1.1.6) [Escherichia coli K-12 gldA]; alcohol dehydrogenase [NAD(P)+] (EC 1.1.1.71) [Homo sapiens CBR1; Mus musculus Cbr1]; octanol dehydrogenase (EC 1.1.1.73); (S,S)-butanediol dehydrogenase (EC 1.1.1.76); isopropanol dehydrogenase (NADP+) (EC 1.1.1.80); (R)-specific secondary alcohol dehydrogenase (NADH) (EC 1.1.1.B4);  (EC 1.1.1.M22)
   note: natural substrates
   ids: MetaCyc RXN-17571; SABIO-RK 7922; BRENDA BS186841
3. acetone + NADPH + H+ + O2 = methyl acetate + NADP+ + H2O
   enzyme: acetone monooxygenase (methyl acetate-forming) (EC 1.14.13.226)
   note: natural substrates
   ids: MetaCyc RXN-17567; BRENDA BR51741
4. methyl acetate + H2O = acetate + methanol
   enzyme: carboxylesterase (EC 3.1.1.1) [Homo sapiens CES1, CES2, CES3, CES5A, OVCA2; Mus musculus Ces1c, Ces1d, Ces1e, Ces1f, Ces1, Ces3a, Ces3b, Ces5a, Ovca2; Escherichia coli K-12 frsA; Arabidopsis thaliana CXE11, CXE12, CXE13, CXE16, CXE17, CXE18, CXE1, CXE20, CXE2, CXE3, CXE4, CXE5; Bacillus subtilis subsp. subtilis str. 168 est, nap, ybfK]; ethyl acetate hydrolase (EC 3.1.1.113); methyl acetate hydrolase (EC 3.1.1.114); triacylglycerol lipase (EC 3.1.1.3) [Homo sapiens CEL, DDHD2, DAGLB, LIPC, LIPF, LIPG, LIPN, PNLIP, PNLIPRP2, PNLIPRP3, PLB1, PNPLA2; Mus musculus Cel, Ddhd2, Daglb, Lipc, Lipf, Lipg, Lipn, Pnlip, Pnliprp2, Plb1, Pnpla2, Pnpla3; Saccharomyces cerevisiae S288C ATG15, AYR1, LDH1, LIH1, TGL2, TGL3, TGL4, TGL5, YPR147C; Arabidopsis thaliana LIP1, LIP2, SDP1L, SDP1; Bacillus subtilis subsp. subtilis str. 168 estA, estB]; alpha-amino-acid esterase (EC 3.1.1.43); acetylesterase (EC 3.1.1.6) [Homo sapiens AADAC, ABHD2, CEL; Mus musculus Aadac, Abhd2, Cel]; cutinase (EC 3.1.1.74)
   note: natural substrates
   ids: MetaCyc RXN-17572; BRENDA BR52934
Gene names in square brackets are Swiss-Prot proteins with that EC number.

Pathway: propane degradation I (MetaCyc pathway; reactions matched in BKMS-react)